Operon: rhtA
Organism: Escherichia coli K-12 MG1655
Source: RegulonDB 14.5
Location: 849210-850097, reverse strand
Promoter sequences: the transcription start is the capital letter

Genes in order:
1. rhtA (b0813): L-threonine/L-homoserine exporter

Transcription units:
- rhtA; repressed by Nac. Weak evidence.
